# CEP57
Organism: Homo sapiens
Identifier: Q86XR8
Protein name: Centrosomal protein of 57 kDa

Regulation collected from pathway and interaction resources:
- Binding partners, no direction known: CDK5RAP2 [HINT, Wang; PMID 33961781, 35709258]; CEP63 [HINT, HuRI, IntAct, Wang; PMID 33961781, 35709258, 25416956, 27107012, 32296183]; GCC1 [HuRI, IntAct; PMID 21516116, 25416956, 31515488]; TFIP11 [HuRI, IntAct; PMID 25416956, 31515488]

Intercellular roles and location: intracellular